GPHN: pathway-derived functional interactions
Reactome functional interaction network. Organism: Homo sapiens.

- GPHN is functionally linked, without direction, to [same complex, same reaction] GABRA4.
- GPHN is functionally linked, without direction, to [same complex, shared input] GABRA2, GABRA3, GABRA5.